MNXR203680: reaction in the MetaNetX namespace

Reaction: adenosine 3',5'-bisphosphate (MNXM1103458) + a beta-D-Gal-(1->4)-6-O-sulfo-beta-D-GlcNAc-(1->3)-6-O-sulfo-beta-D-Gal-(1->4)-beta-D-GlcNAc-(1->3)-beta-D-Gal-(1->4)-beta-D-GlcNAc derivative (MNXM1561510) = 3'-phosphoadenylyl sulfate (MNXM1104555) + a beta-D-Gal-(1->4)-6-O-sulfo-beta-D-GlcNAc-(1->3)-beta-D-Gal-(1->4)-beta-D-GlcNAc-(1->3)-beta-D-Gal-(1->4)-beta-D-GlcNAc derivative (MNXM1561509)
Not balanced or not checked.
Compounds:
- adenosine 3',5'-bisphosphate (MNXM1103458; chebi:58343), C10H11N5O10P2, charge -4, SMILES NC1=NC=NC2=C1N=CN2[C@@H]1O[C@H](COP(=O)([O-])[O-])[C@@H](OP(=O)([O-])[O-])[C@H]1O
- a beta-D-Gal-(1->4)-6-O-sulfo-beta-D-GlcNAc-(1->3)-6-O-sulfo-beta-D-Gal-(1->4)-beta-D-GlcNAc-(1->3)-beta-D-Gal-(1->4)-beta-D-GlcNAc derivative (MNXM1561510; chebi:232734), C42H68N3O37S2*, charge -2, SMILES [*]O[C@@H]1O[C@H](CO)[C@@H](O[C@@H]2O[C@H](CO)[C@H](O)[C@H](O[C@@H]3O[C@H](CO)[C@@H](O[C@@H]4O[C@H](COS(=O)(=O)[O-])[C@H](O)[C@H](O[C@@H]5O[C@H](COS(=O)(=O)[O-])[C@@H](O[C@@H]6O[C@H](CO)[C@H](O)[C@H](O)[C@H]6O)[C@H](O)[C@H]5NC(C)=O)[C@H]4O)[C@H](O)[C@H]3NC(C)=O)[C@H]2O)[C@H](O)[C@H]1NC(C)=O
- 3'-phosphoadenylyl sulfate (MNXM1104555; chebi:58339), C10H11N5O13P2S, charge -4, SMILES NC1=NC=NC2=C1N=CN2[C@@H]1O[C@H](COP(=O)([O-])OS(=O)(=O)[O-])[C@@H](OP(=O)([O-])[O-])[C@H]1O
- a beta-D-Gal-(1->4)-6-O-sulfo-beta-D-GlcNAc-(1->3)-beta-D-Gal-(1->4)-beta-D-GlcNAc-(1->3)-beta-D-Gal-(1->4)-beta-D-GlcNAc derivative (MNXM1561509; chebi:232733), C42H69N3O34S*, charge -1, SMILES [*]O[C@@H]1O[C@H](CO)[C@@H](O[C@@H]2O[C@H](CO)[C@H](O)[C@H](O[C@@H]3O[C@H](CO)[C@@H](O[C@@H]4O[C@H](CO)[C@H](O)[C@H](O[C@@H]5O[C@H](COS(=O)(=O)[O-])[C@@H](O[C@@H]6O[C@H](CO)[C@H](O)[C@H](O)[C@H]6O)[C@H](O)[C@H]5NC(C)=O)[C@H]4O)[C@H](O)[C@H]3NC(C)=O)[C@H]2O)[C@H](O)[C@H]1NC(C)=O

The same reaction in each source database:
- Rhea 83091: a beta-D-Gal-(1->4)-6-O-sulfo-beta-D-GlcNAc-(1->3)-beta-D-Gal-(1->4)-beta-D-GlcNAc-(1->3)-beta-D-Gal-(1->4)-beta-D-GlcNAc derivative + 3'-phosphoadenylyl sulfate = a beta-D-Gal-(1->4)-6-O-sulfo-beta-D-GlcNAc-(1->3)-6-O-sulfo-beta-D-Gal-(1->4)-beta-D-GlcNAc-(1->3)-beta-D-Gal-(1->4)-beta-D-GlcNAc derivative + adenosine 3',5'-bisphosphate + H(+)
